Organism: Saccharomyces cerevisiae S288C
EC: 1.1.1.169
General function: Involved in oxidoreductase activity
Specific function: Catalyzes the NADPH-dependent reduction of ketopantoate into pantoic acid

Pathways
Pantothenate and CoA biosynthesis (PW002463); Pantothenate and CoA biosynthesis (ec00770)

Metabolites
(S)-2-Aceto-2-hydroxybutanoic acid; (R)-2,3-Dihydroxy-isovalerate; (R)-2,3-Dihydroxy-3-methylvalerate; 2-Dehydropantoic acid; (S)-2-Acetolactate; (R)-Pantoic acid; NADPH; NADP; hydron; (R)-Pantoate; 2-Dehydropantoate

Gene Ontology
Component: cell part; intracellular part; cytoplasm
Function: binding; nucleotide binding; oxidoreductase activity; cofactor binding; NADP or NADPH binding; coenzyme binding; catalytic activity
Process: metabolic process; cellular metabolic process; oxidation reduction; cofactor metabolic process; coenzyme metabolic process; coenzyme biosynthetic process; pantothenate biosynthetic process

References
PMID 8091229, PMID 14562106

Protein: 2-dehydropantoate 2-reductase (PAN5, YHR063C, UniProt P38787); also called Ketopantoate reductase, KPA reductase, KPR